PJA1
Type: protein
Organism: Homo sapiens
Identifier: Q8NG27
Protein name: E3 ubiquitin-protein ligase Praja-1

Targets:
1. PJA1 destabilizes EZH2 by ubiquitination. PMID 28067271
2. PJA1 down-regulates the activity of SMAD3 by ubiquitination. PMID 32127355
3. PJA1 down-regulates SPTBN1 by ubiquitination. PMID 16247473